Lipid IV(A) biosynthesis in Nostoc punctiforme (strain ATCC 29133 / PCC 73102)

Class: Glycolipid biosynthesis

Sub-pathway: lipid IV(A) from (3R)-3-hydroxytetradecanoyl-[acyl-carrier-protein] and UDP-N-acetyl-alpha-D-glucosamine
Step 2 of 6: UDP-3-O-acyl-N-acetylglucosamine deacetylase, gene lpxC (Npun_F2929), UniProt B2IWK6, EC 3.5.1.108
  a UDP-3-O-[(3R)-3-hydroxyacyl]-N-acetyl-alpha-D-glucosamine + H2O = a UDP-3-O-[(3R)-3-hydroxyacyl]-alpha-D-glucosamine + acetate [RHEA:67816]
  Cofactors: Zn(2+)
  Function: Catalyzes the hydrolysis of UDP-3-O-myristoyl-N-acetylglucosamine to form UDP-3-O-myristoylglucosamine and acetate, the committed step in lipid A biosynthesis.
  Evidence for the pathway: by sequence model
